RNVU1-15 (Homo sapiens): relations recorded in Comparative Toxicogenomics Database

RNVU1-15 is affected by Lactic Acid [PMID 30851411]; bisphenol A [PMID 29275510].